EC 3.5.99.14: (S)-norcoclaurine synthase

Reaction catalysed:
- (4-hydroxyphenyl)acetaldehyde + dopamine = (S)-norcoclaurine + H2O
Other names: (S)-norlaudanosoline synthase
Comments:
- The reaction makes a six-membered ring by forming a bond between C-6 of the 3,4-dihydroxyphenyl group of the dopamine and C-1 of the aldehyde in the imine formed between the substrates.
- The product is the precursor of the benzylisoquinoline alkaloids in plants.
- The enzyme, formerly known as (S)-norlaudanosoline synthase, will also catalyze the reaction of 4-(2-aminoethyl)benzene-1,2-diol + (3,4-dihydroxyphenyl)acetaldehyde to form (S)-norlaudanosoline, but this alkaloid has not been found to occur in plants.
- Formerly EC 4.2.1.78.
Class: Hydrolases (EC 3.-.-.-) > Acting on carbon-nitrogen bonds, other than peptide bonds (EC 3.5.-.-) > In other compounds (EC 3.5.99.-)
Rhea reactions: (4-hydroxyphenyl)acetaldehyde + dopamine = (S)-norcoclaurine + H2O (RHEA:16173)
Cofactors recorded on its proteins: Fe cation (1)
Pathways recorded on its proteins:
- Alkaloid biosynthesis; (S)-reticuline biosynthesis (2)

Swiss-Prot proteins (5 in 3 organisms):
- Coptis japonica (Japanese goldthread): NCS1 (A2A1A0), PR10A (A2A1A1)
- Papaver somniferum (Opium poppy): NCS1 (Q4QTJ2), NCS2 (Q4QTJ1)
- Thalictrum flavum subsp. glaucum (Yellow meadow rue): Q67A25
